Organism: Bos taurus
Type: enzyme
EC: 2.7.11.1, 2.7.11.26
General function: Involved in ATP binding
Specific function: Essential serine/threonine-protein kinase that regulates diverse cellular growth and survival processes including Wnt signaling, DNA repair and circadian rhythms. It can phosphorylate a large number of proteins. Casein kinases are operationally defined by their preferential utilization of acidic proteins such as caseins as substrates. Phosphorylates connexin-43/GJA1, MAP1A, SNAPIN, MAPT/TAU, TOP2A, DCK, HIF1A, EIF6, p53/TP53, DVL2, DVL3, ESR1, AIB1/NCOA3, DNMT1, PKD2, YAP1, PER1 and PER2. Central component of the circadian clock. In balance with PP1, determines the circadian period length through the regulation of the speed and rhythmicity of PER1 and PER2 phosphorylation. Controls PER1 and PER2 nuclear transport and degradation. YAP1 phosphorylation promotes its SCF(beta-TRCP) E3 ubiquitin ligase-mediated ubiquitination and subsequent degradation. DNMT1 phosphorylation reduces its DNA-binding activity. Phosphorylation of ESR1 and AIB1/NCOA3 stimulates their activity and coactivation. Phosphorylation of DVL2 and DVL3 regulates WNT3A signaling pathway that controls neurite outgrowth. EIF6 phosphorylation promotes its nuclear export. Triggers down-regulation of dopamine receptors in the forebrain. Activates DCK in vitro by phosphorylation. TOP2A phosphorylation favors DNA cleavable complex formation. May regulate the formation of the mitotic spindle apparatus in extravillous trophoblast. Modulates connexin-43/GJA1 gap junction assembly by phosphorylation. Probably involved in lymphocyte physiology. Regulates fast synaptic transmission mediated by glutamate (By similarity).

## Pathways
Circadian Rhythms (SMP0119382)

## Associated metabolites
ADP

Protein: Casein kinase I isoform delta (gene CSNK1D, UniProt P35508, BMDBP01165)